Class: G protein-coupled receptor

Ligands:
adrenomedullin [Adm] (agonist, partial agonist; pEC50 8.1; rat; PMID 7592696)

Target: ACKR5
Family: Chemokine receptors
Genes: human ACKR5; mouse Ackr5; rat Ackr5